Increased, renal vitellogenin deposition
Key event 419, AOP-Wiki

Level of organisation: Organ
Organ: kidney
Component: object vitellogenins (D014819), action increased

Part of:
- ER agonism leading to reduced survival due to renal failure (AOP 53, as key event)